Catechin
Aphis gossypii, Comparative Toxicogenomics Database, MeSH D002392

Catechin binds to protein:
- GSTS1 (PMID 25512683)
